LAP3
Organism: Homo sapiens

Complexes listed under this subunit:
1. HT_DM_Cluster204: LAP3, NPEPL1, ILRUN [Compleat; PMID 22036573]